(2Z)-4,6-dioxohept-2-enedioate acylhydrolase
KEGG reaction R11257

[Equation]
Maleylpyruvate + H2O <=> Maleic acid + Pyruvate

[Compounds]
- H2O (C00001, H2O)
- Pyruvate (C00022, C3H4O3)
- Maleic acid (C01384, C4H4O4)
- Maleylpyruvate (C02167, C7H6O6)

[Substrate-product pairs]
- Pyruvate / Maleylpyruvate (RC00326)
- Maleic acid / Maleylpyruvate (RC00446)

[Pathways]
- Tyrosine metabolism (map00350)
- Metabolic pathways (map01100)

[Enzymes]
- maleylpyruvate hydrolase (EC 3.7.1.23)

[Orthologs]
- maleylpyruvate hydrolase (hbzF, K20758)

[Cross-references]
- RHEA: 47959
